An enzyme

## Reaction
- Transfers a beta-D-glucosyl residue from UDP-alpha-D-glucose to an hydroxymethylcytosine residue in DNA

This enzyme is DNA beta-glucosyltransferase.
EC 2.4.1.27
Class: Transferases > Glycosyltransferases > Hexosyltransferases
Systematic name: UDP-alpha-D-glucose:DNA beta-D-glucosyltransferase (configuration-inverting)
Also called: T4-HMC-beta-glucosyl transferase; T4-beta-glucosyl transferase; T4 phage beta-glucosyltransferase; UDP glucose-DNA beta-glucosyltransferase; uridine diphosphoglucose-deoxyribonucleate beta-glucosyltransferase; UDP-glucose:DNA beta-D-glucosyltransferase

## Orthologs
- Straboviridae DNA beta-glucosyltransferase (bgt, K26044)

## History
- EC 2.4.1.27 created 1965

## References
- KORNBERG SR et al. Glucosylation of deoxyribonucleic acid by enzymes from bacteriophage-infected Escherichia coli. J Biol Chem 236:1487-93 (1961) PMID:13753193
